DYNC1H1: pathway-derived functional interactions
Reactome functional interaction network. Organism: Homo sapiens.

DYNC1H1 acts on [activation, same complex] HSP90AA1.
DYNC1H1 acts on [activation] AR, FKBP4, HSP90AB1, NR3C1, NR3C2, PGR, PTGES3.
DYNC1H1 acts on [catalysis] RAB8A.
DYNC1H1 is acted on by [activation] RAB18, RAB3GAP1, RAB3GAP2, SEPTIN2.
DYNC1H1 is acted on by [catalysis, same complex, shared input] PLK1.
DYNC1H1 is acted on by [catalysis, same complex] CDK1.
DYNC1H1 is acted on by [catalysis] CCNB1, CCNB2, ESPL1.
DYNC1H1 is acted on by [expression control, same complex, shared input] RAD21, SMC3.
DYNC1H1 is acted on by [expression control] CCNT2, CEBPB.
DYNC1H1 is functionally linked, without direction, to [same complex, same reaction, shared input] CDC42, DIAPH2.
DYNC1H1 is functionally linked, without direction, to [same complex, shared input] ACTR10, ACTR1A, AHCTF1, AHI1, AJUBA, ANK1, ANK2, ANK3, ARCN1, ARL13B, AURKB, B9D1, B9D2, BET1, BICD1, BIRC5, BORA, BUB1, BUB1B, BUB3, C2CD3, CAPZA1, CAPZA2, CAPZA3, CAPZB, CC2D2A, CD55, CD59, CDC20, CDCA5, CDCA8, CENPA, CENPC, CENPE, CENPF, CENPH, CENPI, CENPK, CENPL, CENPM, CENPN, CENPO, CENPP, CENPQ, CENPS, CENPT, CENPU, CEP164, CEP83, CEP89, CETN1, CFTR, CKAP5, CLASP1, CLASP2, CLIP1, COPA, COPB1, COPB2, COPE, COPG1, COPG2, COPZ1, COPZ2, DCTN1, DCTN2, DCTN3, DCTN4, DCTN5, DCTN6, DSN1, DYNC1I1, DYNC1I2, DYNC1LI1, DYNC1LI2, DYNLL1, DYNLL2, DYNLT1, EML4, ERCC6L, FBF1, FOLR1, GALNT1, GALNT2, HDAC6, HMMR, IFT88, INCENP, INS, ITGB3BP, KATNA1, KDELR1, KIF18A, KIF2A, KIF2B, KIF2C, KNL1, KNTC1, MAD1L1, MAD2L1, MAP1B, MAPRE1, MARK4, MIS12, MKS1, MZT1, MZT2A, MZT2B, NDC80, NDE1, NDEL1, NEDD1, NME7, NPHP1, NPHP4, NSL1, NUDC, NUF2, NUMA1, NUP107, NUP133, NUP160, NUP37, NUP43, NUP85, NUP98, PAFAH1B1, PARK7, PCNT, PDS5A, PDS5B, PMF1, PPP1CC, RAB11A, RAB1B, RAB3IP, RAB6A, RANBP2, RANGAP1, RCC2, RPGRIP1L, RPS27, RPS27A, SCLT1, SEC13, SEH1L, SGO1, SGO2, SKA1, SKA2.
DYNC1H1 is functionally linked, without direction, to [same complex, shared input] SMC1A, SPC24, SPC25, SPDL1, SPTA1, SPTAN1, SPTB, SPTBN1, SPTBN2, SPTBN4, SPTBN5, STAG1, STAG2, TAOK1, TCTN1, TCTN2, TCTN3, TMED10, TMED2, TMED3, TMED7, TMED9, TMEM216, TMEM67, TPX2, TTBK2, TUBG1, TUBG2, TUBGCP2, TUBGCP3, TUBGCP4, TUBGCP5, TUBGCP6, UBA52, UBB, UBC, USO1, WAPL, XPO1, YKT6, ZW10, ZWILCH, ZWINT.
DYNC1H1 is functionally linked, without direction, to [same complex] AKAP9, ALMS1, AURKA, CCP110, CDK5RAP2, CEP131, CEP135, CEP152, CEP162, CEP192, CEP250, CEP290, CEP41, CEP43, CEP57, CEP63, CEP70, CEP72, CEP76, CEP78, CEP97, CETN2, CNTRL, CPAP, CSNK1D, CSNK1E, HAP1, HAUS1, HAUS2, HAUS3, HAUS4, HAUS5, HAUS6, HAUS7, HAUS8, HTT, IQCB1, KIF24, NEK2, NINL, ODF2, OFD1, PCM1, PLK4, PPP2R1A, PRKACA, PRKAR2B, SDCCAG8, SFI1, SSNA1, TUBA1A, TUBA4A, TUBB, TUBB1, TUBB2A, TUBB2B, TUBB3, TUBB4A, TUBB4B, TUBB6, TUBB8, YWHAE, YWHAG.
DYNC1H1 is functionally linked, without direction, to [shared input] AAAS, ACTR1B, COG1, COG2, COG3, COG4, COG5, COG6, COG7, COG8, GOLGA2, GOLGB1, GORASP1, HLA-DPA1, HLA-DPB1, HLA-DQA1, HLA-DQA2, HLA-DQB1, HLA-DQB2, HLA-DRA, HLA-DRB1, HLA-DRB3, HLA-DRB4, HLA-DRB5, KIF11, KIF15, KIF22, KIF23, KIF26A, KIF3A, KIF3B, KIF3C, KIF4A, KIF4B, KIF5A, KIFAP3, KLC1, KLC2, NDC1, NUP153, NUP155, NUP188, NUP205, NUP210, NUP214, NUP35, NUP42, NUP50, NUP54, NUP58, NUP62, NUP88, NUP93, OSBPL1A, POM121, POM121C, RAB7A, RACGAP1, RAE1, RILP, TMEM115, TPR.